# Targets of SMC3

Organism: Saccharomyces cerevisiae S288C
Source: Saccharomyces Genome Database

Repressed targets (3):
- SEO1 (YAL067C), putative permease SEO1
- YFR057W, uncharacterized protein
- DFP4 (YHL044W), DUP240 family protein

Regulator gene: YJL074C, cohesin subunit SMC3
